Mitochondrial protein degradation

Organism: Homo sapiens
Source: Reactome R-HSA-9837999; GO: mitochondrial protein catabolic process (GO:0035694)

Mitochondrial proteases participate in proteostasis, the regulation of proteins to maintain a functional proteome, by degrading unfolded, unassembled, and oxidatively damaged proteins (reviewed in Ng et al. 2021, Song et al. 2021). Degradation of mitochondrial proteins by proteases also serves to regulate transcription by TFAM, oxidative phosphorylation by electron carriers, lipid translocation by PRELID1 and STARD7, and mitochondrial fission and fusion by OPA1 and OMA1 (reviewed in Ahola et al. 2019). Because of the bacterial origin of mitochondria, they contain a number of bacterial type proteases, including LONP1 in the matrix, CLPP:CLPX (CLPXP) in the matrix, HTRA2 (OMI) in the intermembrane space, AFG3L2 in the mitochondrial inner membrane and protruding into the matrix, and YME1L1 in the mitochondrial inner membrane and protruding into the intermembrane space (reviewed in Deshwal et al. 2020, Szczepanowska and Trifunovic 2022).
The hexameric LONP1 complex, which is homologous to Lon proteases of eubacteria such as E. coli, binds substrate proteins in the matrix and inner membrane, unfolds them in an ATP-dependent mechanism, and degrades them (reviewed in Gibellini et al. 2020). LONP1 also acts as an ATP-dependent chaperone that is independent of its protease function (reviewed in Gibellini et al. 2020).
Like LONP1, the CLPXP complex unfolds matrix proteins in an ATP-dependent reaction and degrades them, however, the ATPase/unfolding function and the protease function are performed by separate subunits, with CLPX hexamers unfolding substrate proteins and translocating them to CLPP tetradecamers for processive degradation (reviewed in Mabanglo et al. 2021, Mabanglo and Houry 2022).
AFG3L2 (m-AAA+) forms either homohexamers or heterohexamers with its paralog SPG7 (Paraplegin) that are anchored in the mitochondrial inner membrane and protrude into the matrix (reviewed in Patron et al. 2018, Steele and Glynn 2019, Zhang and Mao 2020). The substrate protein enters the central channel formed by the ATPase domains of AFG3L2 and is unfolded and translocated to the pore formed by the protease domains, where it is degraded (reviewed inZhang and Mao 2020).
Like AFG3L2, YME1L1 (YME1L, i-AAA+) is a homohexameric complex that is anchored in the mitochondrial inner membrane, however, YME1L1 protrudes into the intermembrane space where it unfolds substrate proteins of the intermembrane space and inner membrane in an ATP-dependent reaction and then degrades them (reviewed in Steele and Glynn 2019, Ohba et al. 2020, Zhang and Mao 2020).
HTRA2 (OMI) forms soluble trimeric complexes in the intermembrane space that degrade substrate proteins, notably amyloid precursor proteins that are translocated to the intermembrane space and inner membrane. HTRA2 released from mitochondria into the cytosol also participates in regulating apoptosis (reviewed in Vande Walle et al. 2008).
Mutations in mitochondrial proteases cause diseases, such as spastic paraplegia (SPG7), ataxia (AFG3L2), and Parkinson's Disease (HTRA2), that typically have neurological symptoms among others (reviewed in Su et al. 2019, Gomez-Fabra Gala and Vogtle 2021).
PMID: 32075415, 29451229, 31377246, 30670467, 33093673, 32475470, 35245501, 33971087, 33453058, 18174901, 30205651, 34446368, 32325699, 33662258, 32087062

Parent pathway: Metabolism of proteins

Steps, following the curated links (steps without a link are placed after those that make their inputs):

Step 1: PRKACA phosphorylates TFAM in the mitochondrial matrix
Reaction: TFAM + 4 ATP -> p-S55,S56,S61,S160-TFAM + 4 ADP
Location: mitochondrial matrix
Catalyst: PRKACA, cAMP-dependent protein kinase activity (EC 2.7.11.11)
In the mitochondrial matrix, cAMP-dependent kinase PKA alpha (PRKACA) phosphorylates the HMG domains of the mitochondrial transcription factor TFAM (Lu et al. 2013). Phosphorylation prevents TFAM from binding DNA and causes degradation of TFAM by the LONP1 protease, which only degrades TFAM that is not bound to DNA (Lu et al. 2013). Phosphorylation of serine residues 55, 56, and 61 in the HMG1 domain but not serine residue 160 in the HMG2 domain are required for degradation by LONP1 (Lu et al. 2013).
Where:
  p-S55,S56,S61,S160-TFAM: with O-phospho-L-serine at 55, O-phospho-L-serine at 56, O-phospho-L-serine at 61, O-phospho-L-serine at 160
PMID: 23201127
Followed by: step 2

Step 2: LONP1 binds mitochondrial matrix proteins
Reaction: LONP1 hexamer [mitochondrial matrix] + Substrate of LONP1 (mitochondrial matrix) [mitochondrial inner membrane] -> LONP1:substrate protein (mitochondrial matrix) [mitochondrial matrix]
LONP1 binds substrate proteins and degrades them using an ATP-dependent mechanism (Mohammed et al. 2022). The binding of proteins to LONP1 can allosterically stimulate its ATPase activity (inferred from bacterial Lon proteases in Waxman et al. 1986, Lin et al. 2016). Human LONP1 binds, unfolds, and degrades several mitochondrial matrix proteins (Lee et al. 2021), including oxidized aconitase in which hydrophobic regions are exposed (Bota and Davies 2002). However, LONP1 is unable to degrade aggregated oxidized aconitase (Bota and Davies 2002). Steroidogenic acute regulatory protein (STAR) is directed to the mitochondrial matrix for degradation by LONP1 and other proteases (Ondrovicova et al. 2005, Granot et al. 2007). The mitochondrial large ribosome subunit MRPL32 is degraded by LONP1 when MRPL32 is not incorporated in the ribosome and hence not bound to nucleic acid (Kunova et al. 2017). Other ribosomal subunits appear to be similarly degraded (Kunova et al. 2017). The helicase TWNK (Twinkle, PEO1) is degraded by LONP1 regardless of its association with nucleic acid (Kunova et al. 2017). Other substrates of LONP1 may include SSBP1, MTERFD3, FASTKD2, and CLPX (Rendón and Shoubridge 2018).
Where:
  LONP1 hexamer = complex of 6 LONP1
  Substrate of LONP1 (mitochondrial matrix) = any of ACAD8, ACADSB(52-432), ACAT1(35-427), ACO2, ACOT2, ALDH1B1, ALDH2, ARG2, ATP5F1A, ATP5F1B, ATP5F1C, CS, DBT, ECH1, ECI1, FECH, FH, GLUD1, HADH, HMGCS2, HSD17B10, HSPA9, HSPD1, IARS2, MDH2 {palmitoylated-L-cysteine at 138}, ME2, MRPL12, MRPL32(188--1), MRPS2, MRPS10, NADK2, NDUFS1, OGDH, OXCT1, OXSM, PCCB, PDHB, TWNK, PDK1, PMPCA, SSBP1, STAR, p-S55,S56,S61,S160-TFAM
  LONP1:substrate protein (mitochondrial matrix) = complex of LONP1 hexamer, Substrate of LONP1 (mitochondrial matrix)
PMID: 17579211, 23201127, 33637676, 15870080, 27041592, 35870450, 12198491, 36629048, 12958217, 30061372, 28377575, 2938257
Followed by: step 3

Step 3: LONP1 degrades mitochondrial matrix proteins
Reaction: LONP1:substrate protein (mitochondrial matrix) + ATP + H2O -> Pi + LONP1 hexamer + ADP
Location: mitochondrial matrix
Catalyst: LONP1:substrate protein (mitochondrial matrix), ATP-dependent peptidase activity (active unit: LONP1)
ATP hydrolysis drives translocation of the substrate protein to the active site of LONP1 (Ambro et al. 2014, Mohammed et al. 2022) where it induces the active conformation of LONP1 (Shin et al. 2021). LONP1 predominantly cleaves peptide bonds adjacent to hydrophobic amino acid residues (He et al. 2018). LONP1 degrades several mitochondrial matrix proteins (Lee et al. 2021), including steroidogenic acute regulatory protein (STAR) (Ondrovicova et al. 2005), the helicase TWNK (Twinkle, PEO1) (Kunova et al. 2017), oxidized aconitase (ACO2) (Bota and Davies 2002), HMGCS2 (Bai et al. 2023), and unassembled ribosomal subunits (Kunova et al. 2017). Phosphorylation of the HMG1 domain of TFAM prevents DNA binding and LONP1 specifically degrades TFAM that is not bound to DNA (Lu et al. 2013). LONP1 in association with mtHSP70 also possesses an ATP-dependent chaperone (protein folding) activity that is independent of its protease activity (Shin et al. 2021, Matsushima et al. 2021). A dominant mutation in LONP1 (c.901C>T; p.R301W) causes excessive protease activity and reduced chaperone activity that results in reduced mitochondrial function and encephalopathy (Besse et al. 2020). Mutations in LONP1 cause cerebral, ocular, dental, auricular, and skeletal anomalies (CODAS) syndrome (MIM 600373) (Dikoglu et al. 2015, Strauss et al. 2015).
PMID: 23201127, 30120231, 33637676, 34400774, 31923470, 25808063, 28377575, 25574826, 33431889, 15870080, 35870450, 34050165, 24520911, 12198491, 36629048

Step 4: LONP1 binds mitochondrial inner membrane proteins
Reaction: Substrate of LONP1 (mitochondrial inner membrane) [mitochondrial inner membrane] + LONP1 hexamer [mitochondrial matrix] -> LONP1:substrate protein (mitochondrial inner membrane) [mitochondrial matrix]
LONP1 binds a substrate protein in an ATP-independent manner and then degrades the the substrate protein using an ATP-dependent mechanism in which ATP hydrolysis translocates the substrate protein to the protease active site (Ambro et al. 2014, Shin et al. 2021, Mohammed et al. 2022). The binding of proteins to LONP1 can allosterically stimulate its ATPase activity (inferred from bacterial Lon proteases in Waxman et al. 1986, Lin et al. 2016). LONP1 binds, unfolds, and degrades several mitochondrial inner membrane proteins (Ondrovicova et al. 2005, Lee et al. 2021), including the mitochondrial processing peptidase subunit PMPCA (Ondrovicova et al. 2005).
Where:
  Substrate of LONP1 (mitochondrial inner membrane) = any of ATP5PD, ATP5PF, ATP5MG, ATP5PO, COX5B, LDHD(?-507), NDUFA2, NDUFV1, NDUFV3, PXLP-K280-SHMT2, SLC25A5, SLC25A6, UQCRC2, UQCRQ, ALDH18A1
  PXLP-K280-SHMT2: with N6-pyridoxal phosphate-L-lysine at 280
  LONP1:substrate protein (mitochondrial inner membrane) = complex of Substrate of LONP1 (mitochondrial inner membrane), LONP1 hexamer
PMID: 33637676, 15870080, 27041592, 35870450, 34050165, 2938257
Followed by: step 5

Step 5: LONP1 degrades mitochondrial inner membrane proteins
Reaction: ATP + H2O + LONP1:substrate protein (mitochondrial inner membrane) -> Pi + LONP1 hexamer + ADP
Location: mitochondrial matrix
Catalyst: LONP1:substrate protein (mitochondrial inner membrane), ATP-dependent peptidase activity (active unit: LONP1)
After binding a substrate protein, LONP1 degrades the substrate protein using an ATP-dependent mechanism in which ATP hydrolysis causes translocation of the substrate protein to the protease site (Ambro et al. 2014, Mohammed et al. 2022). LONP1 predominantly cleaves peptide bonds adjacent to hydrophobic amino acid residues (He et al. 2018). LONP1 binds and degrades several mitochondrial inner membrane proteins (Ondrovicova et al. 2005, Lee et al. 2021), including the mitochondrial processing peptidase subunit PMPCA (Ondrovicova et al. 2005).
PMID: 30120231, 33637676, 15870080, 35870450, 24520911

Step 6: AFG3L2 binds mitochondrial matrix proteins
Reaction: Substrate of AFG3L2 (mitochondrial matrix) [mitochondrial matrix] + AFG3L2:Zn2+ hexamer [mitochondrial inner membrane] -> AFG3L2:substrate protein (mitochondrial matrix) [mitochondrial inner membrane]
AFG3L2 (m-AAA+) is a hexameric zinc metalloprotease that is anchored in the mitochondrial inner membrane and protrudes into the mitochondrial matrix (Koppen et al. 2007, Puchades et al. 2019). AFG3L2 is able to assemble as homohexamers or as heterohexamers with its paralog SPG7 (Paraplegin) (Atorino et al. 2003). Each AFG3L2 subunit has a membrane-proximal ATPase domain that unfolds proteins and a membrane-distal protease domain (Puchades et al. 2019). The substrate protein threads through the ATPase spiral of the AFG3L2 hexamer (Puchades et al. 2019) and is processively translocated and degraded in an ATP-dependent manner. AFG3L2 binds, unfolds, and degrades mitochondrial matrix proteins, including steroidogenic acute regulatory protein (STAR) (Bahat et al. 2014), the ribosomal subunit MRPL32 (Koppen et al. 2007, Ding et al. 2018), and the peripheral inner membrane protein ATP5F1A (Cesnekova et al. 2018).
Mutations in AFG3L2 have been linked with development of spinocerebellar ataxia type 28 (SCA28), an autosomal dominant neurodegenerative disease (Tulli et al. 2019).
Where:
  Substrate of AFG3L2 (mitochondrial matrix) = any of ATP5F1A, STAR, MRPL32(188--1)
  AFG3L2:Zn2+ hexamer = complex of 6 AFG3L2:Zn2+
  AFG3L2:Zn2+ = complex of AFG3L2, Zn2+
  AFG3L2:substrate protein (mitochondrial matrix) = complex of Substrate of AFG3L2 (mitochondrial matrix), AFG3L2:Zn2+ hexamer
PMID: 17101804, 14623864, 30544562, 31327635, 30910913, 24422629, 29932645
Followed by: step 7

Step 7: AFG3L2 degrades mitochondrial matrix proteins
Reaction: AFG3L2:substrate protein (mitochondrial matrix) [mitochondrial inner membrane] + ATP [mitochondrial matrix] + H2O [mitochondrial matrix] -> Pi [mitochondrial matrix] + AFG3L2:Zn2+ hexamer [mitochondrial inner membrane] + ADP [mitochondrial matrix]
Catalyst: AFG3L2:substrate protein (mitochondrial matrix) [mitochondrial inner membrane], ATP-dependent peptidase activity (active unit: AFG3L2:Zn2+)
AFG3L2 (m-AAA+) is a hexameric zinc metalloprotease that is anchored in the mitochondrial inner membrane and protrudes into the mitochondrial matrix (Koppen et al. 2007, Puchades et al. 2019). AFG3L2 is able to assemble as homohexamers or as heterohexamers with its paralog SPG7 (Paraplegin) (Atorino et al. 2003). Each AFG3L2 subunit has a membrane-proximal ATPase domain that unfolds proteins and a membrane-distal protease domain (Puchades et al. 2019). The substrate protein threads through the ATPase spiral of the AFG3L2 hexamer (Puchades et al. 2019) and is processively translocated and degraded in an ATP-dependent manner. AFG3L2 preferentially cleaves peptide bonds on the N-terminal side of hydrophobic residues (Ding et al. 2018). AFG3L2 degrades specific mitochondrial matrix proteins, including ATP5F1A (ATP5A1) (Cesnekova et al. 2018), steroidogenic acute regulatory protein (STAR) (Bahat et al. 2014), and the ribosomal subunit MRPL32 (Koppen et al. 2007, Ding et al. 2018).
PMID: 17101804, 14623864, 30544562, 31327635, 24422629, 29932645

Step 8: AFG3L2 binds mitochondrial inner membrane proteins
Reaction: Substrate of AFG3L2 (mitochondrial inner membrane) + AFG3L2:Zn2+ hexamer -> AFG3L2:substrate protein (mitochondrial inner membrane)
Location: mitochondrial inner membrane
AFG3L2 (m-AAA+) is a hexameric zinc metalloprotease that is anchored in the mitochondrial inner membrane and protrudes into the mitochondrial matrix (Koppen et al. 2007, Puchades et al. 2019). AFG3L2 is able to assemble as homohexamers or as heterohexamers with its paralog SPG7 (Paraplegin) (Atorino et al. 2003). Each AFG3L2 subunit has a membrane-proximal ATPase domain that unfolds proteins and a membrane-distal protease domain (Puchades et al. 2019). The substrate protein threads through the ATPase spiral of the AFG3L2 hexamer (Puchades et al. 2019) and is processively translocated and degraded in an ATP-dependent manner. AFG3L2 binds, unfolds, and degrades specific inner membrane proteins, including COX5A (Cesnekova et al. 2018), MT-CO1 (Cesnekova et al. 2018), and MT-ATP6 (Richter et al. 2015).
Where:
  Substrate of AFG3L2 (mitochondrial inner membrane) = any of COX5A, COX1, MT-ATP6
  AFG3L2:substrate protein (mitochondrial inner membrane) = complex of Substrate of AFG3L2 (mitochondrial inner membrane), AFG3L2:Zn2+ hexamer
PMID: 14623864, 30544562, 26504172, 31327635, 29932645
Followed by: step 9

Step 9: AFG3L2 degrades mitochondrial inner membrane proteins
Reaction: ATP [mitochondrial matrix] + H2O [mitochondrial matrix] + AFG3L2:substrate protein (mitochondrial inner membrane) [mitochondrial inner membrane] -> Pi [mitochondrial matrix] + AFG3L2:Zn2+ hexamer [mitochondrial inner membrane] + ADP [mitochondrial matrix]
Catalyst: AFG3L2:substrate protein (mitochondrial inner membrane) [mitochondrial inner membrane], ATP-dependent peptidase activity (active unit: AFG3L2:Zn2+)
AFG3L2 (m-AAA+) is a hexameric zinc metalloprotease that is anchored in the mitochondrial inner membrane and protrudes into the mitochondrial matrix (Koppen et al. 2007, Puchades et al. 2019). AFG3L2 is able to assemble as homohexamers or as heterohexamers with its paralog SPG7 (Paraplegin) (Atorino et al. 2003). Each AFG3L2 subunit has a membrane-proximal ATPase domain that unfolds proteins and a membrane-distal protease domain (Puchades et al. 2019). The substrate protein threads through the ATPase spiral of the AFG3L2 hexamer (Puchades et al. 2019) and is processively translocated and degraded in an ATP-dependent manner. AFG3L2 preferentially cleaves peptide bonds on the N-terminal side of hydrophobic residues (Ding et al. 2018). AFG3L2 binds and degrades specific inner membrane proteins, including COX5A (Cesnekova et al. 2018), MT-CO1 (Cesnekova et al. 2018), and MT-ATP6 (Richter et al. 2015).
PMID: 17101804, 30544562, 26504172, 31327635, 29932645

Step 10: YME1L1 binds mitochondrial inner membrane proteins
Reaction: YME1L1:Zn2+ hexamer + Substrate of YME1L1 (mitochondrial inner membrane) -> YME1L1:substrate protein (mitochondrial inner membrane)
Location: mitochondrial inner membrane
YME1L1 (YME1L, i-AAA+) is a homohexameric zinc metalloprotease that is anchored in the inner membrane and protrudes into the mitochondrial intermembrane space (Coppola et al. 2000, Shah et al. 2000, Wai et al. 2016). Substrate proteins of YME1L1 initially bind conserved helices at the N-terminal end of the ATPase domain and at the C-terminal domain of the protease domain (inferred from the yeast homolog in Graef et al. 2007). The substrate protein is unfolded and translocated processively in an ATP-dependent reaction to a central pore formed by the protease domains of the YME1L1 complex.
YME1L1 binds, unfolds, and degrades specific inner membrane proteins (MacVicar et al. 2019). These include components of the mitochondrial import apparatus: TIMM17A (Rainbolt et al. 2013), TIMM22 (MacVicar et al. 2019), and improperly folded TIMM9 and TIMM10 (inferred from yeast homologs in Baker et al. 2012). Substrates of YME1L1 also include components of the respiratory chain: MT‑ND1 and MT‑CO4 (Stiburek et al. 2012, Cesnekova et al. 2018), unassembled MT‑CO2 (inferred from yeast homologs in Nakai et al. 1995), and subunits of respiratory chain complex I (Cesnekova et al. 2018) such as unassembled NDUFB6 (Stiburek et al. 2012, Cesnekova et al. 2018). YME1L1 also degrades the protease OMA1 (Rainbolt et al. 2016), a stress-activated ATP-independent protease that can act reciprocally to YME1L1, and OPA1 (Cesnekova et al. 2018), a dynamin-like protein that controls mitochondrial morphology.
Where:
  YME1L1:Zn2+ hexamer = complex of 6 YME1L1:Zn2+
  YME1L1:Zn2+ = complex of Zn2+, YME1L1
  Substrate of YME1L1 (mitochondrial inner membrane) = any of 4xHC-TIMM10, 4xHC-TIMM9, COX4I1, MICU2, nascent MT-CO2 (COX2), MT-ND1, MT-ND2, MT-ND5, MT-ND6, NDUFB6, OMA1, OPA1, TIMM17A, TIMM22
  4xHC-TIMM10: with L-cystine (cross-link) at 29, L-cystine (cross-link) at 33
  4xHC-TIMM9: with L-cystine (cross-link) at 28, L-cystine (cross-link) at 32
  YME1L1:substrate protein (mitochondrial inner membrane) = complex of YME1L1:Zn2+ hexamer, Substrate of YME1L1 (mitochondrial inner membrane)
PMID: 17261594, 31695197, 23036860, 7623837, 26923599, 22262461, 10930580, 27737933, 30544562, 10843804, 24315374
Followed by: step 11

Step 11: YME1L1 degrades mitochondrial inner membrane proteins
Reaction: H2O [mitochondrial intermembrane space] + ATP [mitochondrial intermembrane space] + YME1L1:substrate protein (mitochondrial inner membrane) [mitochondrial inner membrane] -> YME1L1:Zn2+ hexamer [mitochondrial inner membrane] + Pi [mitochondrial intermembrane space] + ADP [mitochondrial intermembrane space]
Catalyst: YME1L1:substrate protein (mitochondrial inner membrane) [mitochondrial inner membrane], ATP-dependent peptidase activity (active unit: YME1L1:Zn2+)
YME1L1 (YME1L, i-AAA) is a hexameric metalloprotease that is anchored in the inner membrane and protrudes into the mitochondrial intermembrane space (Coppola et al. 2000, Shah et al. 2000, Wai et al. 2016). Each monomer of YME1L1 contains a membrane-proximal ATPase and protein unfolding domain and a membrane-distal protease domain (inferred from the yeast homolog in Puchades et al. 2017). The substrate protein enters a central channel formed by the ATPase domains, where it is unfolded and translocated into the pore formed by the protease domains (inferred from the yeast homolog in Puchades et al. 2017). Within the protease pore, it is hydrolyzed by zinc cofactors bound to the protease domains (inferred from the yeast homolog in Puchades et al. 2017).
YME1L1 binds, unfolds, and degrades specific inner membrane proteins (MacVicar et al. 2019). These include components of the mitochondrial import apparatus: TIMM17A (Rainbolt et al. 2013), TIMM22 (MacVicar et al. 2019), and improperly folded TIMM9 and TIMM10 (inferred from yeast homologs in Baker et al. 2012). Substrates of YME1l1 also include components of the respiratory chain: MT‑ND1 and MT‑CO4 (Stiburek et al. 2012, Cesnekova et al. 2018), unassembled MT‑CO2 (inferred from yeast homologs in Nakai et al. 1995), and subunits of respiratory chain complex I (Cesnekova et al. 2018) such as unassembled NDUFB6 (Stiburek et al. 2012, Cesnekova et al. 2018). YME1L1 also degrades the protease OMA1 (Rainbolt et al. 2016), a stress-activated ATP-independent protease that can act reciprocally to YME1L1, and OPA1 (Cesnekova et al. 2018), a dynamin-like protein that controls mitochondrial morphology.
PMID: 7623837, 31695197, 23036860, 26923599, 22262461, 10930580, 27737933, 29097521, 30544562, 10843804

Step 12: YME1L1 binds mitochondrial intermembrane space proteins
Reaction: YME1L1:Zn2+ hexamer [mitochondrial inner membrane] + Substrate of YME1L1 (mitochondrial intermembrane space) [mitochondrial intermembrane space] -> YME1L1:substrate protein (mitochondrial intermembrane space) [mitochondrial inner membrane]
YME1L1 (YME1L, i-AAA) is a homohexameric zinc metalloprotease that is anchored in the inner membrane and protrudes into the mitochondrial intermembrane space (Coppola et al. 2000, Shah et al. 2000, Wai et al. 2016). Substrate proteins of YME1L1 initially bind conserved helices at the N-terminal end of the ATPase domain and at the C-terminal domain of the protease domain (inferred from the yeast homolog in Graef et al. 2007). The substrate protein is processively unfolded and translocated in an ATP-dependent reaction to a central pore formed by the protease domains of the YME1L1 complex.
YME1L1 binds, unfolds, and degrades specific intermembrane space proteins, including STARD7 (Saita et al. 2018, MacVicar et al. 2019), TRIAP1 (MacVicar et al. 2019), PRELID1 (Potting et al. 2013, MacVicar et al. 2019), and CHCHD2 (also called MNRR) (Aras et al. 2020).
Where:
  Substrate of YME1L1 (mitochondrial intermembrane space) = any of PRELID1, TRIAP1, pre-STARD7, 2xHC-CHCHD2
  2xHC-CHCHD2: with L-cystine (cross-link) at 134, L-cystine (cross-link) at 144
  YME1L1:substrate protein (mitochondrial intermembrane space) = complex of YME1L1:Zn2+ hexamer, Substrate of YME1L1 (mitochondrial intermembrane space)
PMID: 17261594, 31695197, 10930580, 27737933, 23931759, 29301859, 33257573, 10843804
Followed by: step 13

Step 13: YME1L1 degrades mitochondrial intermembrane space proteins
Reaction: H2O [mitochondrial intermembrane space] + ATP [mitochondrial intermembrane space] + YME1L1:substrate protein (mitochondrial intermembrane space) [mitochondrial inner membrane] -> YME1L1:Zn2+ hexamer [mitochondrial inner membrane] + Pi [mitochondrial intermembrane space] + ADP [mitochondrial intermembrane space]
Catalyst: YME1L1:substrate protein (mitochondrial intermembrane space) [mitochondrial inner membrane], ATP-dependent peptidase activity (active unit: YME1L1:Zn2+)
YME1L1 (YME1L, i-AAA) is a hexameric metalloprotease that is anchored in the inner membrane and protrudes into the mitochondrial intermembrane space (Coppola et al. 2000, Shah et al. 2000, Wai et al. 2016). Each monomer of YME1L1 contains a membrane-proximal ATPase, protein unfolding domain and a membrane-distal protease domain (inferred from the yeast homolog in Puchades et al. 2017). The substrate protein enters a central channel formed by the ATPase domains, where it is unfolded and translocated into the pore formed by the protease domains (inferred from the yeast homolog in Puchades et al. 2017). Within the protease pore, it is hydrolyzed by zinc cofactors bound to the protease domains (inferred from the yeast homolog in Puchades et al. 2017).
YME1L1 binds, unfolds, and degrades specific intermembrane space proteins, including STARD7 (Saita et al. 2018, MacVicar et al. 2019), TRIAP1 (MacVicar et al. 2019), PRELID1 (Potting et al. 2013, MacVicar et al. 2019), and CHCHD2 (also called MNRR) (Aras et al. 2020).
PMID: 31695197, 10930580, 27737933, 29097521, 23931759, 29301859, 33257573, 10843804

Step 14: HTRA2 binds NDUFA13 (GRIM-19)
Reaction: NDUFA13 [mitochondrial inner membrane] + HTRA2 trimer [mitochondrial intermembrane space] -> HTRA2:NDUFA13 [mitochondrial inner membrane]
NDUFA13 (GRIM-19), a subunit of mitochondrial respiratory complex I, binds HTRA2 (OMI), a serine protease, in the mitochondrion and promotes apoptotic activity of HTRA2 (Ma et al. 2007, Kummari et al. 2021). The binding of NDUFA13 allosterically activates the protease activity of HTRA2, which then cleaves NDUFA13 at six sites (Kummari et al. 2012). Activated HTRA2 also cleaves XIAP to enhance apoptosis (Ma et al. 2007). The interaction between HTRA2 and NDUFA13 is enhanced by interferon-beta and retinoic acid (Ma et al. 2007). Molecular modeling indicates that a HTRA2 trimer binds amino acid residues 102-144 of NDUFA13 (Kummari et al. 2021).
Where:
  HTRA2 trimer = complex of 3 HTRA2
  HTRA2:NDUFA13 = complex of NDUFA13, HTRA2 trimer
PMID: 33650635, 17297443
Followed by: step 15

Step 15: HTRA2 degrades NDUFA13 (GRIM-19)
Reaction: H2O [mitochondrial intermembrane space] + HTRA2:NDUFA13 [mitochondrial inner membrane] -> NDUFA13(2-19) [mitochondrial inner membrane] + NDUFA13(100-108) [mitochondrial inner membrane] + NDUFA13(20-40) [mitochondrial inner membrane] + NDUFA13(69-99) [mitochondrial inner membrane] + HTRA2 trimer [mitochondrial intermembrane space] + NDUFA13(41-49) [mitochondrial inner membrane] + NDUFA13(109-144) [mitochondrial inner membrane] + NDUFA13(50-68) [mitochondrial inner membrane]
Catalyst: HTRA2:NDUFA13 [mitochondrial inner membrane], serine-type peptidase activity (active unit: HTRA2)
HTRA2 (OMI) cleaves NDUFA13 (GRIM-19) at six sites (Kummari et al. 2021). Interaction of NDUFA13 with the N-terminus of HTRA2 allosterically activates the protease activity of HTRA2 (Kummari et al. 2021). Self-cleavage by HTRA2 releases HTRA2 into the cytosol where it activates apoptosis by binding and cleaving inhibitors of apoptosis (reviewed in Chakraborty et al. 2022). NDUFA13 acts to promote the apoptotic activity of HTRA2 (Ma et al. 2007). The effect of the cleavage of NDUFA13 on apoptosis is unclear.
PMID: 33650635, 35187085, 17297443

Step 16: HTRA2 degrades APP (Amyloid-beta precursor protein)
Reaction: APP(18-695) [mitochondrial inner membrane] + H2O [mitochondrial intermembrane space] -> APP (535-695) [cytosol]
Catalyst: HTRA2 trimer [mitochondrial intermembrane space], serine-type peptidase activity
About 25-30% of cellular amyloid precursor protein isoform 695 (APP695) is located in mitochondria, where its accumulation can cause mitochondrial dysfunction (Anandatheerthavarada et al. 2003). HTRA2, located in the mitochondrial intermembrane space, cleaves APP695 to yield a 161 amino acid C-terminal fragment (C161) that is translocated to the cytosol (Park et al. 2006). The fate of the remaining 534 amino acid N-terminal fragment of the APP695 protein is unknown. The amyloid-beta cleavage product of APP, which is associated with Alzheimer's Disease, binds HTRA2 in the cytosol (Park et al. 2004).
PMID: 15036614, 16968707, 12695498

Step 17: CLPXP binds mitochondrial matrix proteins
Reaction: Substrate of CLPXP (mitrochondrial matrix) [mitochondrial inner membrane] + CLPXP [mitochondrial matrix] -> CLPXP:substrate protein (mitochondrial matrix) [mitochondrial matrix]
The CLPXP complex is an ATP-dependent protease located in the mitochondrial matrix that binds, unfolds, and degrades a specific set of protein substrates. The CLPXP complex comprises two heptameric rings of CLPP protease subunits and two hexameric rings of CLPX ATPase subunits (Kang et al. 2002, 2005). Upon binding the CLPXP complex, substrate proteins are unfolded by CLPX in an ATP-dependent reaction and translocated to the CLPP protease (reviewed in Baker and Sauer 2012, Liu et al. 2014). The CLPXP complex interacts with more than 200 mitochondrial proteins (Cole et al. 2015, Ishizawa et al. 2019, Mabanglo et al. 2022) and degrades several mitochondrial matrix proteins (Lee et al. 2021, Key et al. 2021), including ERAL1, a putative 12S rRNA chaperone (inferred from mouse homologs in Szczepanowska et al. 2016, Key et al. 2022) and heme-bound ALAS1 (Kubota et al. 2016, Nomura et al. 2021). CLPXP can also regulate proteins involved in bioenergetics such as components of the electron transport chain suggesting that it can regulate proteins in the inner mitochondrial membrane (Seo et al. 2016, Ishizawa et al. 2019, Mabanglo et al. 2022). CLPXP is also thought to be involved in the mitochondrial unfolded protein response (inferred from C. elegans homologs in Haynes et al. 2007 and mouse homologs in Lian et al. 2023).
Where:
  Substrate of CLPXP (mitrochondrial matrix) = any of ACAD8, ACAT1(35-427), ACO2, ACOT2, ALAS1:heme, ALDH1B1, ALDH2, ARG2, ATP5F1A, ATP5F1B, BDH1, CS, DLD, ECH1, ECI1, FECH, FH, HADH, HSPA9, HSPD1, IDH2, IDH3A, MDH2 {palmitoylated-L-cysteine at 138}, ME2, NDUFS1, NDUFS3, OGDH, OXCT1, OXSM, PDHA1, PDHB, PDK1, SSBP1, SUCLG2, TFAM
  ALAS1:heme = complex of ALAS1, heme
  heme = ferroheme b(2-)
  CLPXP = complex of 12 CLPX, 14 CLPP
  CLPXP:substrate protein (mitochondrial matrix) = complex of Substrate of CLPXP (mitrochondrial matrix), CLPXP
PMID: 27496948, 24915503, 22710082, 34704252, 37847329, 33637676, 27389535, 27797820, 17925224, 31056398, 21736903, 16115876, 36611846, 34943861, 34446368, 11923310, 26058080
Followed by: step 18

Step 18: CLPXP degrades mitochondrial matrix proteins
Reaction: ATP + H2O + CLPXP:substrate protein (mitochondrial matrix) -> Pi + CLPXP + ADP
Location: mitochondrial matrix
Catalyst: CLPXP:substrate protein (mitochondrial matrix), ATP-dependent peptidase activity (active unit: CLPP)
The CLPXP complex comprises two heptameric rings of the barrel-shaped CLPP protease and two hexameric rings of the AAA+ CLPX ATPase (Kang et al. 2002, 2005). Though isolated CLPP subunits have peptidase activity, they only have significant protease activity when complexed with CLPX (Kang et al. 2005). The CLPX subunit unfolds proteins so they can enter the axial pore of the CLPP protease (reviewed in Baker and Sauer 2012, Liu et al. 2014). The CLPXP complex binds and degrades several mitochondrial matrix proteins (Lee et al. 2021, Key et al. 2021), including ALAS1 bound to heme (Kubota et al. 2016, Nomura et al. 2021). CLPXP can also regulate proteins involved in bioenergetics such as components of the electron transport chain suggesting that it can regulate proteins in the inner mitochondrial membrane (Seo et al. 2016, Ishizawa et al. 2019, Mabanglo et al. 2022). CLPXP is thought to be involved in the mitochondrial unfolded protein response (inferred from C. elegans homologs in Haynes et al. 2007 and mouse homologs in Lian et al. 2023). Peptides produced by CLPXP are transported from the mitochondria into the cytosol and activate ATF5 (ATFS-1 in C. elegans). ATF5 subsequently translocates to the nucleus where it enhances the expression of mitochondrial proteases (CLPP and LONP1) and chaperones (HSP60 and GRP75) to restore proteostasis (inferred from C. elegans homologs in Haynes et al. 2010, inferred from mouse homologs in Deepa et al. 2016, Fiorese et al. 2016, inferred from rat homologs in Lian et al. 2023). Recessive mutations in the CLPP subunit of the CLPXP complex cause Perreault Syndrome, which is characterized by congenital sensorineural loss, ataxia, azoospermia (male infertility), ovarian failure, psychomotor retardation, ataxia, autism and epilepsy (Jenkinson et al. 2013, Demain et al. 2017, Faridi et al. 2022).
PMID: 15522782, 27496948, 24915503, 22710082, 37847329, 33637676, 27426517, 26970254, 27389535, 17925224, 31056398, 20188671, 21736903, 23541340, 16115876, 34338890, 26721594, 34943861, 34446368, 11923310

Step 19: AFG3L2:SPG7 binds SMDT1 (EMRE)
Reaction: AFG3L2:Zn2+:SPG7:Zn2+ heterohexamer + SMDT1 -> AFG3L2:SPG7:SMDT1
Location: mitochondrial inner membrane
AFG3L2 and SPG7 (Paraplegin) subunits form a heterohexameric zinc metalloprotease that is anchored in the mitochondrial inner membrane and protrudes into the mitochondrial matrix (Atorino et al. 2003, Koppen et al. 2007). Each subunit of AFG3L2 and SPG7 contains a membrane-proximal protein unfolding ATPase domain and a membrane-distal protease domain (Karlberg et al. 2009, Puchades et al. 2019). The protein substrate threads through the central pore formed by ATPase domains in a processive and ATP-dependent manner(Puchades et al. 2019). The AFG3L2:SPG7 complex binds, unfolds, and degrades SMDT1 (EMRE), a mitochondria inner membrane localized regulatory subunit of the MCU complex (MCU:MCUB:MICU1:MICU2:SMDT1) that imports calcium into the mitochondrial matrix (Konig et al. 2016, Tsai et al. 2017).
Where:
  AFG3L2:Zn2+:SPG7:Zn2+ heterohexamer = complex of 3 SPG7:Zn2+, 3 AFG3L2:Zn2+
  SPG7:Zn2+ = complex of SPG7, Zn2+
  AFG3L2:SPG7:SMDT1 = complex of AFG3L2:Zn2+:SPG7:Zn2+ heterohexamer, SMDT1
PMID: 17101804, 14623864, 19841671, 28396416, 27642048, 31327635
Followed by: step 20

Step 20: AFG3L2:SPG7 degrades SMDT1 (EMRE)
Reaction: AFG3L2:SPG7:SMDT1 [mitochondrial inner membrane] + ATP [mitochondrial matrix] + H2O [mitochondrial matrix] -> AFG3L2:Zn2+:SPG7:Zn2+ heterohexamer [mitochondrial inner membrane] + Pi [mitochondrial matrix] + ADP [mitochondrial matrix]
Catalyst: AFG3L2:SPG7:SMDT1 [mitochondrial inner membrane], ATP-dependent peptidase activity (active unit: AFG3L2:Zn2+, SPG7:Zn2+)
AFG3L2 and SPG7 (Paraplegin) form a heterohexameric zinc metalloprotease that is anchored in the mitochondrial inner membrane and protrudes into the mitochondrial matrix (Atorino et al. 2003, Koppen et al. 2007). Each subunit of AFG3L2 and SPG7 contains a membrane-proximal protein unfolding ATPase domain and a membrane-distal protease domain (Karlberg et al. 2009, Puchades et al. 2019). The protein substrate threads through the central pore formed by ATPase domains and is processively unfolded and translocated by an ATP-dependent mechanism to enter the central pore formed by the protease domains, where it is degraded (Puchades et al. 2019). The AFG3L2:SPG7 complex binds and degrades SMDT1 (EMRE), an inner membrane localized regulatory subunit of the MCU complex, which imports calcium into the mitochondrial matrix (Konig et al. 2016, Tsai et al. 2017).
PMID: 17101804, 14623864, 19841671, 28396416, 27642048, 31327635

Genes (98): ACAD8, ACADSB, ACAT1, ACO2, ACOT2, AFG3L2, ALAS1, ALDH18A1, ALDH1B1, ALDH2, APP, ARG2, ATP5F1A, ATP5F1B, ATP5F1C, ATP5MG, ATP5PD, ATP5PF, ATP5PO, ATP6, BDH1, CHCHD2, CLPP, CLPX, COX1, COX2, COX4I1, COX5A, COX5B, CS, DBT, DLD, ECH1, ECI1, FECH, FH, GLUD1, HADH, HMGCS2, HSD17B10, HSPA9, HSPD1, HTRA2, IARS2, IDH2, IDH3A, LDHD, LONP1, MDH2, ME2, MICU2, MRPL12, MRPL32, MRPS10, MRPS2, NADK2, ND1, ND2, ND5, ND6, NDUFA13, NDUFA2, NDUFB6, NDUFS1, NDUFS3, NDUFV1, NDUFV3, OGDH, OMA1, OPA1, OXCT1, OXSM, PCCB, PDHA1, PDHB, PDK1, PMPCA, PRELID1, PRKACA, SHMT2, SLC25A5, SLC25A6, SMDT1, SPG7, SSBP1, STAR, STARD7, SUCLG2, TFAM, TIMM10, TIMM17A, TIMM22, TIMM9, TRIAP1, TWNK, UQCRC2, UQCRQ, YME1L1